L-proline biosynthesis in Burkholderia pseudomallei (strain K96243)

Class: Amino-acid biosynthesis

Sub-pathway: L-glutamate 5-semialdehyde from L-glutamate
Step 1 of 2: Glutamate 5-kinase, gene proB (BPSL3002), UniProt Q63QM1, EC 2.7.2.11
  L-glutamate + ATP = L-glutamyl 5-phosphate + ADP [RHEA:14877]
  Location: Cytoplasm
  Function: Catalyzes the transfer of a phosphate group to glutamate to form L-glutamate 5-phosphate.
  Evidence for the pathway: by sequence model
Step 2 of 2: Gamma-glutamyl phosphate reductase, gene proA (BPSL2935), UniProt Q63QT9, EC 1.2.1.41
  L-glutamate 5-semialdehyde + phosphate + NADP(+) = L-glutamyl 5-phosphate + NADPH + H(+) [RHEA:19541]
  Location: Cytoplasm
  Evidence for the pathway: by sequence model
